Ortholog: synaptotagmin-15
KEGG ortholog K19914
Symbol: SYT15

Functional classification
KEGG Orthology (KO) > Brite Hierarchies > Protein families: genetic information processing > Membrane trafficking
Membrane trafficking > Exocytosis > Calcium ion-dependent exocytosis > Synaptotagmins

Genes in model organisms
Homo sapiens (human): SYT15B, SYT15
Mus musculus (house mouse): Syt15
Rattus norvegicus (rat): Syt15
Danio rerio (zebrafish): syt15

Cross-references
GO: 0005544

References
Fukuda M. Molecular cloning and characterization of human, rat, and mouse synaptotagmin XV. Biochem Biophys Res Commun 306:64-71 (2003) doi:10.1016/S0006-291X(03)00911-2
